Chorismate biosynthesis in Mannheimia haemolytica (Pasteurella haemolytica)

Class: Metabolic intermediate biosynthesis

Sub-pathway: chorismate from D-erythrose 4-phosphate and phosphoenolpyruvate
Step 6 of 7: 3-phosphoshikimate 1-carboxyvinyltransferase, gene aroA, UniProt P54220, EC 2.5.1.19
  3-phosphoshikimate + phosphoenolpyruvate => 5-O-(1-carboxyvinyl)-3-phosphoshikimate + phosphate [RHEA:21256]
  Location: Cytoplasm
  Evidence for the pathway: by sequence model
